Drug: Pemetrexed sodium hemipentahydrate (JAN)
KEGG drug D10596
Also called: Pemetrexed disodium hemipentahydrate

Properties:
  Formula: (C20H19N5O6. 2Na)2. 5H2O
  Exact mass: 1032.2790
  Mol weight: 1032.82

Efficacy:
  Antineoplastic, Antimetabolite

Targets:
  TYMS
  DHFR
  GART

Pathways of the targets:
  Purine metabolism (hsa00230)
  One carbon pool by folate (hsa00670)
  Folate biosynthesis (hsa00790)

Class:
  Antineoplastic
  DG02018  Antimetabolite
  DG01978  Folic acid analog

Products:
  PEMETREXED (Accord Healthcare), PEMETREXED (Apotex Corp), PEMETREXED (BluePoint Laboratories), PEMETREXED (BluePoint Laboratories), PEMETREXED (BluePoint Laboratories), PEMETREXED (BluePoint Laboratories), PEMETREXED (BluePoint Laboratories), PEMETREXED (Camber Pharmaceuticals), PEMETREXED (Eugia US LLC), PEMETREXED (Meitheal Pharmaceuticals), PEMETREXED (NorthStar RxLLC), PEMETREXED (Qilu Pharmaceutical), PEMETREXED (Sagent Pharmaceuticals), PEMETREXED (Solco Healthcare US), PEMETREXED (Waverley Pharma), PEMETREXED (Zydus Pharmaceuticals USA)

Classification:
  Anatomical Therapeutic Chemical (ATC) classification > L ANTINEOPLASTIC AND IMMUNOMODULATING AGENTS > L01 ANTINEOPLASTIC AGENTS > L01B ANTIMETABOLITES > L01BA Folic acid analogues > L01BA04 Pemetrexed
  USP drug classification > Antineoplastics > Antimetabolites > Pemetrexed
  Therapeutic category of drugs in Japan > 4  Agents affecting cellular function > 42  Antineoplastics > 422  Antimetabolites > 4229  Others
  Drug groups > Antineoplastic > DG02018  Antimetabolite > DG01978  Folic acid analog > DG00682  Pemetrexed
  Drug classes > Antineoplastic > DG02018  Antimetabolite
  Target-based classification of drugs > Enzymes > Oxidoreductases (EC1) > Dihydrofolate reductase > DHFR
  Target-based classification of drugs > Enzymes > Transferases (EC2) > Methyltransferases > TYMS
  Target-based classification of drugs > Enzymes > Ligases (EC6) > GART > GART
  New drug approvals in Europe [br08329.html] > European public assessment reports (EPAR) authorised medicine

Comment:
  Therapeutic category: 4229
  ATC code: L01BA04
  Chemical structure group: DG00682
  Product (DG00682): D07472<US> D03828<US> D06503<JP/US> D10596<JP/US> D13147<US>

Cross-references:
  CAS: 357166-30-4
  PubChem: 254741558
